L-Gulose (cpd14652) in ModelSEED biochemistry

formula C6H12O6, charge 0, mass 180.0; SMILES OC[C@@H]1OC(O)[C@@H](O)[C@@H](O)[C@@H]1O; InChIKey WQZGKKKJIJFFOK-QRXFDPRISA-N

Synonyms: L-gulopyranose

KEGG C15923; MetaCyc CPD4FS-6, L-gulopyranose

Formed in:
- H2O [inside] + ATP [inside] + L-Gulose [outside] => ADP [inside] + Phosphate [inside] + H+ [inside] + L-Gulose [inside] (rxn18448, EC 3.6.3.17)
- H2O + L-Gulose 1-phosphate => Phosphate + L-Gulose (rxn26775)
- L-Gulose [outside] <=> L-Gulose [inside] (rxn29462)
- H+ [outside] + L-Gulose [outside] <=> H+ [inside] + L-Gulose [inside] (rxn29634)
Consumed in:
- L-Gulose => 2 H+ + L-Gulonolactone (rxn26757)
- NAD + L-Gulose <=> NADH + H+ + L-Gulonolactone (rxn45565)